Organism: Bacillales
Source: RegPrecise 3
Regulator type: Transcription factor
Regulation mode: repressor
Genomes: Bacillus subtilis subsp. subtilis str. 168 (7 genes); Bacillus cereus ATCC 14579 (7 genes); Geobacillus kaustophilus HTA426 (5 genes); Bacillus halodurans C-125 (2 genes); Bacillus licheniformis DSM 13 (7 genes); Bacillus pumilus SAFR-032 (6 genes); Bacillus amyloliquefaciens FZB42 (7 genes)
Most common sites: GTTCAAAAATTCGGAAT, GTTCCGAATTTCGGGAC, GTTTCGAAAAACGGAAT, GTTCCGTAATTCGGAAC, ATTCTGATATTCGGAAC, ATTCTGAATATCGGAAC

Regulated gene orthologs, most conserved first:
- kipI (Kinase A inhibitor): 7 of 7 genomes (BSU04080, BC3068, GK1500, BH1817, BLi00501, BPUM_0382, RBAM_004310)
- kipA (Putative hydrolase subunit antagonist of KipI): 7 of 7 genomes (BSU04090, BC3067, GK1501, BH1818, BLi00502, BPUM_0383, RBAM_004320)
- ycsF (Lactam utilization protein): 6 of 7 genomes (BSU04050, BC3066, GK1502, BLi00498, BPUM_0379, RBAM_004280)
- kipR (Transcriptional regulator of initiation of developmental transcription at the onset of sporulation, IclR family): 6 of 7 genomes (BSU04100, BC3069, GK1499, BLi00503, BPUM_0384, RBAM_004330)
- ycsG (Mn2+/Fe2+ transporter, NRAMP family): 4 of 7 genomes (BSU04060, BLi00499, BPUM_0380, RBAM_004290)
- ycsI (Hypothetical protein): 4 of 7 genomes (BSU04070, BLi00500, BPUM_0381, RBAM_004300)
- lipC (Lipolytic enzyme located in spore coat): 3 of 7 genomes (BSU04110, BLi00504, RBAM_004340)
- BC3064 (Predicted permease): 1 of 7 genomes (BC3064)
- pcp (Pyrrolidone-carboxylate peptidase (EC 3.4.19.3)): 1 of 7 genomes (BC3063)

Regulog: KipR - Bacillales
Biological process: Sporulation
Regulator family: IclR
